MNXR178617: RXNQT-4306.c

Reaction: glutathione (MNXM490899) = gamma-L-glutamyl-L-cysteine (MNXM735669)
Not balanced or not checked.
Compounds:
- glutathione (MNXM490899; chebi:57925), C10H16N3O6S, charge -1, SMILES [NH3+][C@@H](CCC(=O)N[C@@H](CS)C(=O)NCC(=O)[O-])C(=O)[O-]
- gamma-L-glutamyl-L-cysteine (MNXM735669; chebi:58173), C8H13N2O5S, charge -1, SMILES [NH3+][C@@H](CCC(=O)N[C@@H](CS)C(=O)[O-])C(=O)[O-]

The same reaction in each source database:
- ModelSEED rxn28950 (RXNQT-4306.c): GSH = gamma-Glutamylcysteine
